# lycopene elongase/hydratase (dihydrobisanhydrobacterioruberin-forming)
KEGG ortholog K20616
Symbol: lyeJ
EC: 2.5.1.150

## Reactions catalysed
Dimethylallyl diphosphate + Lycopene + H2O <=> Dihydroisopentenyldehydrorhodopin + Diphosphate (R12285)
Dimethylallyl diphosphate + Isopentenyldehydrorhodopin + H2O <=> Dihydrobisanhydrobacterioruberin + Diphosphate (R12286)

## Pathways
Carotenoid biosynthesis (map00906)
Metabolic pathways (map01100)
Biosynthesis of secondary metabolites (map01110)

## Modules
Bacterioruberin biosynthesis, archaea, lycopene => bacterioruberin (M01041)

## Functional classification
Enzymes > 2. Transferases > 2.5  Transferring alkyl or aryl groups, other than methyl groups > 2.5.1  Transferring alkyl or aryl groups, other than methyl groups (only sub-subclass identified to date) > 2.5.1.150  lycopene elongase/hydratase (dihydrobisanhydrobacterioruberin-forming)

## Cross-references
COG: COG0382

## References
Yang Y et al. Complete biosynthetic pathway of the C50 carotenoid bacterioruberin from lycopene in the extremely halophilic archaeon Haloarcula japonica. J Bacteriol 197:1614-23 (2015) doi:10.1128/JB.02523-14
